A KEGG ortholog group

## Pathways
Two-component system (map02020)

## Functional classification
KEGG Orthology (KO) > Brite Hierarchies > Protein families: metabolism > Protein kinases
KEGG Orthology (KO) > Brite Hierarchies > Protein families: signaling and cellular processes > Two-component system
Enzymes > 2. Transferases > 2.7  Transferring phosphorus-containing groups > 2.7.13  Protein-histidine kinases > 2.7.13.3  histidine kinase
Protein kinases > Histidine kinases > LuxR family [OT]
Two-component system > LuxR family > TtrS-TtrR (tetrathionate respiration)

Name of this ortholog: two-component system, LuxR family, sensor histidine kinase TtrS
KEGG ortholog K13040
Symbol: ttrS
EC: 2.7.13.3

## Cross-references
COG: COG0642
GO: 0000155

## References
Hensel M et al. The genetic basis of tetrathionate respiration in Salmonella typhimurium. Mol Microbiol 32:275-87 (1999) doi:10.1046/j.1365-2958.1999.01345.x
